Pathway figure: OSCAR Signaling in Osteoclastogenesis and Bone Disease
Paper: Role of OSCAR Signaling in Osteoclastogenesis and Bone Disease. Iva R. Nedeva, et al. Front Cell Dev Biol. 2021;9:641162. PMC8072347, F1
Automatic matches of the figure's words to Homo sapiens gene names (unchecked): SRC, TRAF6, NFATC1, BLNK, BTK, TEC

Caption: RANK-NFATc1 signaling in OCL differentiation. (A) Binding of RANKL to RANK leads to induction of NF-κB and AP1, which, in turn, results in increased expression of NFATc1, a key transcription factor regulating the expression of OCL-specific genes. Src-mediated activation of the PI3K/Akt pathway downstream of TRAF6 is also required for OCL production, and inhibition of these pathways impairs osteoclastogenesis. (B) Sustained induction of NFATc1 leads to expression of OCL-specific proteins. The initial induction of NFATc1 mediated by NF-κB and AP1 is sustained through the activities of CAMK IV and the phosphatase calcineurin. This permits robust expression of NFATc1, which, together with several other transcription factors, upregulates the expression of OCL-specific genes (see text). Signaling through FcRγ and DAP12 ITAM adaptors is required for the sustained induction of NFATc1, specifically through activation of PLCγ and subsequent release of calcium from intracellular stores. Activation of PLCγ may also need phosphorylation by Btk/Tec–BLNK/SLP76 complex which is stimulated downstream of RANK/RANKL and ITAM adaptor signaling.
